1-Hydroxy-2-naphthoate (cpd02045) in ModelSEED biochemistry

formula C11H7O3, charge -1, mass 187.0; SMILES O=C([O-])c1ccc2ccccc2c1O; InChIKey SJJCQDRGABAVBB-UHFFFAOYSA-M

Synonyms: 1-Hydroxy-2-naphthoic acid; 1-Naphthol-2-carboxylic acid; 1-hydroxy-2-naphthoate(1-); 1-hydroxy-2-naphthoic acid

KEGG C03203; MetaCyc HYDROXYNAPHTHOATE; ChEBI 15992

Formed in:
- H2O + NAD + 1-Hydroxy-2-naphthaldehyde => NADH + 2 H+ + 1-Hydroxy-2-naphthoate (rxn03921, EC 1.2.1.-)
- 2-Naphthoic acid => 1-Hydroxy-2-naphthoate (rxn04711)
- O2 + FADH2 + 2-Naphthoic acid => H2O + FAD + 1-Hydroxy-2-naphthoate (rxn39782)
Consumed in:
- O2 + 1-Hydroxy-2-naphthoate => H+ + trans-2'-Carboxybenzalpyruvate (rxn02482, EC 1.13.11.38)
- NADH + O2 + 2 H+ + 1-Hydroxy-2-naphthoate => H2O + NAD + CO2 + 1,2-Naphthalenediol (rxn03906, EC 1.14.13.1, 1.14.13.135)
- O2 + 1-Hydroxy-2-naphthoate => H+ + cis-2'-Carboxybenzalpyruvate (rxn07472, EC 1.13.11.38)
- NADPH + O2 + 2 H+ + 1-Hydroxy-2-naphthoate => H2O + NADP + CO2 + 1,2-Naphthalenediol (rxn16659, EC 1.14.13.135)
- O2 + 2 H+ + 1-Hydroxy-2-naphthoate + NADH-P-OR-NOP <=> H2O + CO2 + 1,2-Naphthalenediol + NAD-P-OR-NOP (rxn23162, EC 1.14.13.135)